# Deleted entry
EC 1.3.1.50
Class: Oxidoreductases > Acting on the CH-CH group of donors > With NAD+ or NADP+ as acceptor

[Comment]
- Deleted entry: tetrahydroxynaphthalene reductase. Now EC 1.1.1.252 tetrahydroxynaphthalene reductase

[History]
- EC 1.3.1.50 created 1992, deleted 1999
